IFT46: pathway-derived functional interactions
Reactome functional interaction network. Organism: Homo sapiens.

IFT46 is functionally linked, without direction, to [same complex, shared input] CLUAP1, DYNC2H1, DYNC2I1, DYNC2I2, DYNC2LI1, DYNLL1, DYNLL2, DYNLRB1, DYNLRB2, IFT122, IFT140, IFT172, IFT20, IFT22, IFT25, IFT27, IFT43, IFT52, IFT56, IFT57, IFT70B, IFT74, IFT80, IFT81, IFT88, KIF3A, KIF3B, KIF3C, KIFAP3, TRAF3IP1, TTC21B, WDR19, WDR35.